# NFATC1 (nuclear factor of activated T cells 1)

Organism: Homo sapiens
Source: OmniPath curated transcription factor targets

Targets, with the resources that list them (43):
- CD274 (CD274 molecule): KEGG
- CD3G (CD3 gamma subunit of T-cell receptor complex): CollecTRI, DoRothEA, TRRUST; PMID 15879122, 16219537
- CD40LG (CD40 ligand): KEGG
- CDK4 (cyclin dependent kinase 4): KEGG
- CTSO (cathepsin O): KEGG
- CX3CR1 (C-X3-C motif chemokine receptor 1): CollecTRI, ExTRI, PAZAR; PMID 15347678
- CXCL8 (C-X-C motif chemokine ligand 8): KEGG-MEDICUS
- CYP2E1 (cytochrome P450 family 2 subfamily E member 1): CollecTRI, DoRothEA, GEREDB, TRRUST; PMID 20723539
- DSC1 (desmocollin 1): KEGG
- EGR2 (early growth response 2): KEGG
- EGR3 (early growth response 3): CollecTRI, DoRothEA, ExTRI, FANTOM4, KEGG, TRRUST; PMID 9819402
- FOLH1 (folate hydrolase 1): CollecTRI, PAZAR, TFactS; PMID 12850144
- GATA3 (GATA binding protein 3): KEGG
- GPC6 (glypican 6): CollecTRI, SIGNOR; PMID 21871017
- HIF1A (hypoxia inducible factor 1 subunit alpha): KEGG
- ICAM1 (intercellular adhesion molecule 1): CollecTRI, DoRothEA, DoRothEA-A, ExTRI, HTRI, HTRIdb, IntAct, TRRUST; PMID 19351910
- IFNG (interferon gamma): CollecTRI, CytReg, DoRothEA, GEREDB, KEGG, NTNU.Curated, TRRUST; PMID 11994444, 12836278, 12842891, 9374532
- IL12RB1 (interleukin 12 receptor subunit beta 1): KEGG
- IL17D (interleukin 17D): KEGG
- IL2 (interleukin 2): CollecTRI, CytReg, DoRothEA, DoRothEA-A, ExTRI, GEREDB, IntAct, KEGG, NTNU.Curated, PAZAR, SIGNOR, TFactS, TRRUST; PMID 10656874, 12560487, 15005855, 15347678, 16498406, 17179947, 17513763, 18097033 and 14 more
- IL22 (interleukin 22): KEGG
- IL4 (interleukin 4): CollecTRI, CytReg, ExTRI, KEGG, NTNU.Curated, SIGNOR; PMID 10623828, 11781715, 12355451, 12374808, 12594266, 15048722, 15539155, 19915002 and 9 more
- IL4R (interleukin 4 receptor): KEGG
- IL6 (interleukin 6): CollecTRI, ExTRI, SIGNOR; PMID 17079331, 21515435
- MT-CO2 (mitochondrially encoded cytochrome c oxidase II): KEGG
- MYH6 (myosin heavy chain 6): KEGG
- NPPB (natriuretic peptide B): KEGG
- PLAUR (plasminogen activator, urokinase receptor): CollecTRI, ExTRI, SIGNOR; PMID 23015147
- PTGS2 (prostaglandin-endoperoxide synthase 2): CollecTRI, ExTRI, GEREDB, KEGG, KEGG-MEDICUS, NTNU.Curated, PAZAR, SIGNOR; PMID 11423565, 16909108, 19748606, 21515435, 21871017, 10816557, 15632146
- RCN1 (reticulocalbin 1): KEGG
- RGS2 (regulator of G protein signaling 2): KEGG
- SCYL1 (SCY1 like pseudokinase 1): KEGG
- SETD2 (SET domain containing 2, histone lysine methyltransferase): KEGG
- SLC52A2 (solute carrier family 52 member 2): KEGG
- SP1 (Sp1 transcription factor): CollecTRI, DoRothEA, TRRUST; PMID 21603612
- STAT3 (signal transducer and activator of transcription 3): KEGG
- TBX21 (T-box transcription factor 21): KEGG
- TERF1 (telomeric repeat binding factor 1): KEGG
- TGIF1 (TGFB induced factor homeobox 1): KEGG
- TIFA (TRAF interacting protein with forkhead associated domain): KEGG
- TNFSF13B (TNF superfamily member 13b): CollecTRI, CytReg, PAZAR, TFactS; PMID 16497967
- TRPC6 (transient receptor potential cation channel subfamily C member 6): KEGG
- UGGT1 (UDP-glucose glycoprotein glucosyltransferase 1): KEGG
